4,4'-Diapophytofluene (cpd21082) in ModelSEED biochemistry

formula C30H46, charge 0, mass 406.0; SMILES CC(C)=CCC/C(C)=C/C=C/C(C)=C/C=C/C=C(\C)CC/C=C(\C)CCC=C(C)C; InChIKey XJMTWNXFNQAKGS-AXODYVGMSA-N

Synonyms: (6E,8E,10E,12E,14E,18E)-2,6,10,15,19,23-hexamethyltetracosa-2,6,8,10,12,14,18,22-octaene; 7,8,11,12,7',8'-hexahydro-4,4'-diapocarotene; all-trans-4,4'-diapophytofluene

KEGG C19840; MetaCyc CPD-9908; ChEBI 62740

Formed in:
- FADH2 + 4,4'-Diapo-zeta-carotene => FAD + 4,4'-Diapophytofluene (rxn16592, EC 1.3.8.2)
Consumed in:
- FADH2 + 4,4'-Diapophytofluene => FAD + Dehydrosqualene (rxn16565, EC 1.3.8.2)